Pathway figure: Scavenger Receptor SREC-I Mediated Entry of TLR4 into Lipid Microdomains and Triggered Inflammatory Cytokine Release in RAW 264.7 Cells upon LPS Activation
Paper: Scavenger Receptor SREC-I Mediated Entry of TLR4 into Lipid Microdomains and Triggered Inflammatory Cytokine Release in RAW 264.7 Cells upon LPS Activation. Ayesha Murshid, et al. PLoS One. 2015;10(4):e0122529. PMC4383338, Fig 9
Automatic matches of the figure's words to Homo sapiens gene names (unchecked): TLR4, CD14, MYD88, MKKS, IRF3

Caption: This cartoon depicts LPS binding to SREC-I (1) followed by LPS-SREC-I complex recruitment of TLR4 into discrete lipid microdomains (thick line) (2). Localization of LPS-SREC-I-TLR4 complexes to such lipid microdomains then led to activation of downstream proinflammatory cytokine release through adaptor proteins MyD88 and TRIF. LPS exposure could thus mediate activation of the NF-kB and MAPK pathways. In addition, LPS has been shown to be recognized by CD14, the primary responder to the endotoxin, which then bound to TLR4 and triggered proinflammatory signaling through NF-kB and MAPK (3). We have additionally shown that LPS-SREC-I-TLR4 signaling led to activation of IRF3. Engagement of these signaling pathways could then lead to activation of transcription factors NF-kB, AP-1 and IRF3 that have been shown to function combinatorially in cytokine gene transcription.
